besonprodil
Macaca fascicularis, Comparative Toxicogenomics Database, MeSH C481484

Interactions in context:
- [Levodopa co-treated with besonprodil] inhibits the reaction [1-Methyl-4-phenyl-1,2,3,6-tetrahydropyridine results in increased expression of PENK mRNA] (PMID 16127720)
